Organism: Aspergillus sclerotiicarbonarius (strain CBS 121057 / IBT 28362)

Member: Malformin synthetase mlfA, gene mlfA, UniProt A0A319DV72, EC 6.3.2.-
  Function: Nonribosomal peptide synthetase; part of the gene cluster that mediates the biosynthesis of malformins, cyclic pentapeptides with a disulfide bond between 2 consecutive cysteins, that show potential anti-tumor as well as antimalarial and antitrypanosomal properties (PubMed:30560908). The nonribosomal peptide synthetase mlfA is responsible of the formation of the cyclic pentapeptide (Probable). The malformin biosynthesis clusters in malformin-producing fungi also contain enzymes involved in the formation of the disulfide bond between the two consecutive cysteins within malformins, in addition to additional tailoring enzymes such as methyltransferases or oxidoreductases. They are also composed of up to 4 major facilitator superfamily transporters, and transcription factors probably involved in the regulation of the expression of those clusters (Probable).
  Evidence for the pathway: curator inference (PMID:30560908)

Pathway: Secondary metabolite biosynthesis in Aspergillus sclerotiicarbonarius (strain CBS 121057 / IBT 28362).
